MNXR141425: aryldialkylphosphatase

Reaction: O,S-Dimethyl hydrogen phosphorothioate + H(+) + acetamide = acephate + H2O
Mass and charge balanced.
Compounds:
- O,S-Dimethyl hydrogen phosphorothioate (MNXM168714; envipathM:32de3cf4-e3e6-4168-956e-32fa5ddb0ce1/compound/c0b27113-1035-4f9d-a932-cbffe7c6895e), C2H6O3PS, charge -1, SMILES COP(=O)([O-])SC
- H(+) (MNXM1; mnx:PROTON), H, charge 1, SMILES [H+]
- acetamide (MNXM4428; chebi:27856), C2H5NO, charge 0, SMILES CC(N)=O
- acephate (MNXM40015; chebi:34520), C4H10NO3PS, charge 0, SMILES COP(=O)(NC(C)=O)SC
- H2O (WATER; mnx:WATER), H2O, charge 0, SMILES [H]O[H]
EC numbers: 3.1.8.1 (aryldialkylphosphatase)

The same reaction in each source database:
- SABIO-RK 10556: H2O + Acephate = Acetamide + O,S-Dimethyl phosphorothioate
